Illustration of the nitric oxide (NO)-mediated endothelial-mediated vasodilation pathway (black), the hypothesized disease population endothelial-dependent compensatory mechanism (blue), and endothelium-independent modulators of vasodilation (red)
Microvascular Dysfunction in Peripheral Artery Disease: Is Heat Therapy a Viable Treatment?. Cody P. Anderson, et al. Int J Environ Res Public Health. 2021 Mar;18(5):2384. PMC7967745, F1

Illustration of the nitric oxide (NO)-mediated endothelial-mediated vasodilation pathway (black), the hypothesized disease population endothelial-dependent compensatory mechanism (blue), and endothelium-independent modulators of vasodilation (red). Image created with BioRender.com.
